Antioxidant and Anti-Inflammatory Effects of Coenzyme Q10 Supplementation on Infectious Diseases
Antioxidant and Anti-Inflammatory Effects of Coenzyme Q10 Supplementation on Infectious Diseases. Sonia Sifuentes-Franco, et al. Healthcare (Basel). 2022 Mar;10(3):487. PMC8953254, F1

Antioxidant and anti-inflammatory functions of CoQ10. During an infectious process, the cells of the immune response produce cytokines and reactive oxygen species (ROS) as a mechanism to combat a pathogen, these ROS can produce lipoperoxidation, which can be inhibited by the direct antioxidant effect of CoQ10. The main function of CoQ10 in the mitochondria is to transfer electrons to complex III (CIII). By transferring two electrons to Complex III, the reduced form of CoQ10 (ubiquinol) is oxidized to ubiquinone. The ubiquinol pool can be restored by accepting electrons from members of the electron transport chain (CI and CII). The anti-inflammatory effects of CoQ10 may be linked to the regulation of IL-1, IL-6, CRP and TNF-α gene expression through the NF-kB pathway. Figure was created with BioRender software, (Toronto, ON, Canada) ©biorender.com.

Candidate Homo sapiens genes, from OCR of the figure and alias matching: BRCA2, FANCD2, PSEN1, ATP8A2, WDTC1, IL6, IL1B, TNF, NFKB1
